Kyanoviridae phosphoribosylaminoimidazole-succinocarboxamide synthase
KEGG ortholog K27402

[Functional classification]
  KEGG Orthology (KO) > Not Included in Pathway or Brite > Unclassified: genetic information processing > Viral proteins
